Organism: Homo sapiens
Source: CORUM
Purification: tandem affinity purification
Reference: PMID 16109376

Subunits (8):
- CDK9 (cyclin dependent kinase 9): Cyclin-dependent kinase 9
- MED24 (mediator complex subunit 24): Mediator of RNA polymerase II transcription subunit 24
- MED14 (mediator complex subunit 14): Mediator of RNA polymerase II transcription subunit 14
- CCNT1 (cyclin T1): Cyclin-T1
- MED17 (mediator complex subunit 17): Mediator of RNA polymerase II transcription subunit 17
- MED1 (mediator complex subunit 1): Mediator of RNA polymerase II transcription subunit 1
- MED12 (mediator complex subunit 12): Mediator of RNA polymerase II transcription subunit 12
- BRD4 (bromodomain containing 4): Bromodomain-containing protein 4

Complex: BRD4 complex
Functions: nucleus; DNA-templated transcription elongation; RNA polymerase II CTD heptapeptide repeat kinase activity; positive regulation of DNA-templated transcription
